GALNT11: pathway-derived functional interactions
Reactome functional interaction network. Organism: Homo sapiens.

- GALNT11 acts on [catalysis] MUC1, MUC12, MUC13, MUC15, MUC16, MUC17, MUC19, MUC2, MUC20, MUC21, MUC3A, MUC3B, MUC4, MUC5AC, MUC5B, MUC6, MUC7, MUCL1.